PLCB1 (Homo sapiens): relations recorded in PathBank
The pairs below are inferred automatically from reactions and complexes. Any citations are for those, not for the pair itself.

PLCB1 catalyses a step that follows the step catalysed by PIP4K2A [PMID 1333955, 1374290, 1376928, 1599430, 1644792, 1705565 and 30 more]; PIP5K1A [PMID 1319997, 1328213, 1333955, 1374290, 1376928, 1599430 and 76 more]; PTEN [PMID 1333955, 1374290, 1376928, 1599430, 1644792, 1705565 and 29 more].